Pathway: UDP-N-acetyl-alpha-D-glucosamine biosynthesis
Organism: Bacillus anthracis

Class: Nucleotide-sugar biosynthesis

Sub-pathway: N-acetyl-alpha-D-glucosamine 1-phosphate from alpha-D-glucosamine 6-phosphate (route II)
Step 2 of 2: Bifunctional protein GlmU, gene glmU (BA_0048), UniProt Q81VZ1, EC 2.7.7.23, 2.3.1.157
  alpha-D-glucosamine 1-phosphate + acetyl-CoA = N-acetyl-alpha-D-glucosamine 1-phosphate + CoA + H(+) [RHEA:13725]
  N-acetyl-alpha-D-glucosamine 1-phosphate + UTP + H(+) = UDP-N-acetyl-alpha-D-glucosamine + diphosphate [RHEA:13509]
  Cofactors: Mg(2+)
  Location: Cytoplasm
  Function: Catalyzes the last two sequential reactions in the de novo biosynthetic pathway for UDP-N-acetylglucosamine (UDP-GlcNAc). The C-terminal domain catalyzes the transfer of acetyl group from acetyl coenzyme A to glucosamine-1-phosphate (GlcN-1-P) to produce N-acetylglucosamine-1-phosphate (GlcNAc-1-P), which is converted into UDP-GlcNAc by the transfer of uridine 5-monophosphate (from uridine 5-triphosphate), a reaction catalyzed by the N-terminal domain.
  Evidence for the pathway: by sequence model

Sub-pathway: UDP-N-acetyl-alpha-D-glucosamine from N-acetyl-alpha-D-glucosamine 1-phosphate
Step 1 of 1: Bifunctional protein GlmU, gene glmU (BA_0048), UniProt Q81VZ1, EC 2.7.7.23, 2.3.1.157
  alpha-D-glucosamine 1-phosphate + acetyl-CoA = N-acetyl-alpha-D-glucosamine 1-phosphate + CoA + H(+) [RHEA:13725]
  N-acetyl-alpha-D-glucosamine 1-phosphate + UTP + H(+) = UDP-N-acetyl-alpha-D-glucosamine + diphosphate [RHEA:13509]
  Cofactors: Mg(2+)
  Location: Cytoplasm
  Evidence for the pathway: by sequence model
